Automatic matches of the figure's words to Homo sapiens gene names (unchecked): PTEN, BRAF, MTOR

Caption: The main signaling pathways involved in thyroid carcinogenesis are the MAPK and PI3K-AKT pathway (reproduced with permission) [].
Paper: New Molecular Targeted Therapy and Redifferentiation Therapy for Radioiodine-Refractory Advanced Papillary Thyroid Carcinoma: Literature Review. Kai-Pun Wong, et al. J Thyroid Res. 2012;2012:818204. PMC3540819, F1
Pathway figure: Main signaling pathways involved in thyroid carcinogenesis are the MAPK and PI3K-AKT pathway (reproduced with permission)
